Regulon: PUT3 regulon
Organism: Saccharomyces cerevisiae S288c
Source: YEASTRACT+
Targets: 827 genes: 161 with DNA binding evidence, 702 with expression evidence, 36 with both
Sign: positive means that the factor raises the gene's expression
Systematic name: YKL015W
Product: Put3p

Chip-on-chip (direct evidence; Lee 2002, PMID 12399584). Strain S288c. Condition: YPD medium; mid-log phase. Genes bound (30):
NPC2, DIA3, PCL6, THO1, GLC7, VPS73, BRL1, PUT2, RPL16A, CST6, DAS1, SLS1, RRN5, PUT1, HPF1, YTM1, RAX1, YOR302W, CPA1, MCH5, SFG1, PRX1, RIB1, EMT2, SUF1,
SNR4, SNR8, YNCG0041W, YNCD0031C, YNCG0046W

Chip-on-chip (direct evidence; Harbison 2004, PMID 15343339). Strain S288c. Condition: SC medium; mid-log phase. Genes bound (29):
INH1, YDL050C, FZF1, MRP13, DUR3, RPS20, PUT2, RIX7, IRC19, HSP104, ZRT2, SLS1, PUT1, ACS2, HRI1, YLR311C, ATG39, MRPL15, YOR302W, CPA1, MCH5, IRC16, YPR039W, TIP41, FLO1,
PRX1, KIP1, EXO70, YER138C

Chip-on-chip (direct evidence; Harbison 2004, PMID 15343339). Strain S288c. Condition: YPD medium; mid-log phase. Genes bound (5):
DIA3, GND2, RPL16A, HPF1, YTM1

Chip-on-chip (direct evidence; Workman 2006, PMID 16709784). Strain S288c. Genes bound (4):
PUT2, RPL16A, PUT1, MCH5

EMSA (direct evidence; Spitzner 2008, PMID 18940788). Strain S288c. Condition: media with proline. Genes bound (1):
MCH5

ChIP (direct evidence; González 2017, PMID 28912343). Strain CLA11-700. Condition: MM medium with 2% glucose with glutamine (7 mM). Genes bound (1):
BAT2

ChIP (direct evidence; González 2017, PMID 28912343). Strain CLA11-700. Condition: MM medium with 2% glucose with valine (150 mg/liter), isoleucine (30 mg/liter) and leucine (100 mg/liter). Genes bound (1):
BAT2

ChIP (direct evidence; González 2017, PMID 28912343). Strain CLA11-700. Condition: Cells grown to OD600 0.5 on MM with 2% glucose with Glutamine (biosynthetic conditions). Genes bound (2):
BAT2, PUT1

ChIP (direct evidence; González 2017, PMID 28912343). Strain CLA11-700. Condition: Cells grown to OD600 0.5 on MM with 2% glucose with VIL (valine plus isoleucine plus leucine) (catabolic conditions). Genes bound (2):
BAT2, PUT1

ChIP (direct evidence; González 2017, PMID 28912343). Strain CLA11-700. Condition: Cells grown to OD600 0.5 on MM with 2% glucose with GABA. Genes bound (2):
BAT2, PUT1

ChIP-exo (direct evidence; Rossi 2021, PMID 33692541). Strain BY4741. Condition: YPD medium, 25.C. Genes bound (29):
TEF2, GAL3, SNQ2, RPL4B, UME6, RPS8B, TDH3, SHU1, BRL1, PUT2, ENO2, RPL16A, CSM2, RPS14B, FBA1, RPL10, CCW12, SLS1, RRN5, PUT1, ILV5, PHO84, RPL3, RAX1, YOR302W,
CPA1, MCH5, TEF1, PRX1

Chip-on-chip (direct evidence; Harbison 2004, PMID 15343339). Strain S288c. Genes bound (89):
FTH1, YCR022C, ADH7, AAD3, CTH1, GIR2, AKR1, PEX10, CCC2, DSF1, YEL067C, SIT1, PRB1, HHY1, FTR1, LSM5, LSB3, YGL182C, GTS1, YGL074C, YGL072C, AFT1, SDS23, OLE1, SEC9,
NMA2, YGR011W, YGR107W, ERG1, YGR176W, KEL2, RIE1, MTM1, ARN2, ARN1, EFM1, VMR1, YHK8, AIM46, RPN10, LST4, ZRT3, MRS4, FRE6, SOF1, PSR1, FCF2, IES3, YLR108C, AHP1,
YLR126C, TIS11, RKM5, HMX1, ENT2, TUB4, CRR1, FRE1, ATR1, YMD8, TSA1, SPO20, STB4, ARA2, AAC1, MMT1, GTO3, YMR253C, FET4, YMR320W, ALP1, LYP1, ATX1, YNL114C, DBP2,
FRE4, ENB1, COT1, FRE3, FIT2, FIT3, FRE5, PRM4, GIP3, ISU1, CTR1, SUE1, YLR410W-A, YLR410W-B

lacZ - wt vs TF mutant (indirect evidence; Huang 2000, PMID 10629046). Strain S288c. Condition: proline presence. Genes positively regulated (1):
PUT2

 (Huang 2000, PMID 10629046). Strain S288c. Genes regulated, sign not stated (1):
PUT1

lacZ - wt vs TF mutant (indirect evidence; Saxena 2003, PMID 12796300). Strain S288c. Condition: Glutamate - yeast cells were grown in minimal medium containing glutamate (Glt, 0.1%). Genes positively regulated (1):
PUT1

 (Axelrod 1991, PMID 1986247). Strain S288c. Genes regulated, sign not stated (2):
PUT2, PUT1

Microarray analysis - wt vs TF mutant (indirect evidence; Reimand 2010, PMID 20385592). Strain S288c. Condition: YPD medium; mid-log phase. Genes positively regulated (2):
YML012C-A, YAL042C-A

Microarray analysis - wt vs TF mutant (indirect evidence; Reimand 2010, PMID 20385592). Strain S288c. Condition: YPD medium; mid-log phase. Genes negatively regulated (1):
ABP140

lacZ - wt vs TF mutant (indirect evidence; Marczak 1989, PMID 2689861). Strain S288c. Condition: Cells were grown on minimal medium containing glucose (2%) or galactose (2%) as a carbon source, and the nitrogen source was ammonium sulfate (0.2%), glutamate (0.1%), or proline (0.1%). Genes positively regulated (1):
PUT2

 (Siddiqui 1989, PMID 2689862). Strain S288c. Genes regulated, sign not stated (2):
PUT2, PUT1

Northern blot - wt vs TF mutant (indirect evidence; González 2017, PMID 28912343). Strain CLA11-700. Condition: MM medium with 2% glucose with valine (150 mg/liter), isoleucine (30 mg/liter) and leucine (100 mg/liter). Genes negatively regulated (3):
LEU2, LEU1, BAT1

Northern blot - wt vs TF mutant (indirect evidence; González 2017, PMID 28912343). Strain CLA11-700. Condition: Cells grown to OD600 0.5 on MM with 2% glucose with VIL (valine plus isoleucine plus leucine) (catabolic conditions). Genes negatively regulated (3):
LEU2, LEU1, BAT1

Northern blot - wt vs TF mutant (indirect evidence; González 2017, PMID 28912343). Strain CLA11-700. Condition: MM medium with 2% glucose with glutamine (7 mM). Genes negatively regulated (1):
BAT1

Northern blot - wt vs TF mutant (indirect evidence; González 2017, PMID 28912343). Strain CLA11-700. Condition: MM medium with 2% glucose with valine (150 mg/liter), isoleucine (30 mg/liter) and leucine (100 mg/liter). Genes positively regulated (1):
BAT2

Northern blot - wt vs TF mutant (indirect evidence; González 2017, PMID 28912343). Strain CLA11-700. Condition: Cells grown to OD600 0.5 on MM with 2% glucose with VIL (valine plus isoleucine plus leucine) (catabolic conditions). Genes positively regulated (1):
BAT2

lacZ - wt vs TF mutant (indirect evidence; Brandriss 1987, PMID 3121434). Strain S288c. Condition: Proline + Ammonium sulfate- The growth medium contained 2% glucose, adenine sulfate (20 mg/liter), and histidine HCI  (20 mg/liter). The nitrogen sources were ammonium sulfate (0.2%) and proline (0.1 %). Genes positively regulated (1):
PUT2

lacZ - wt vs TF mutant (indirect evidence; Brandriss 1987, PMID 3121434). Strain S288c. Condition: Ammonium sulfate- The growth medium contained 2% glucose, adenine sulfate (20 mg/liter), and histidine HCI  (20 mg/liter). The nitrogen sources were ammonium sulfate (0.2%). Genes positively regulated (1):
PUT1

RT-PCR - wt vs TF mutant (indirect evidence; Nishimura 2021, PMID 34442729). Strain BY4741. Condition: SC medium, 30.C, after 3, 6 or 12 days of culture (ageing). Genes positively regulated (1):
PUT1

Microarray analysis - wt vs TF mutant (indirect evidence; Onda 2004, PMID 15145054). Strain S288c. Condition: YPGal + Adenine. Genes positively regulated (33):
PDB1, BUD23, FRD1, SCC4, SPI1, YER152C, ARI1, YGL088W, THI4, MPC3, AIM17, PUT2, GRE3, AIM19, IRC24, SOD1, APE1, CWP1, PUT1, YLR152C, IDP2, DAK1, BXI1, PEX11, RIB4,
PNS1, MCH5, FUM1, DPM1, BDH1, YBL111C, PRX1, CPP1

Microarray analysis - wt vs TF overexpression (indirect evidence; Chua 2006, PMID 16880382). Condition: Cells grown in selective medium supplemented with 2% raffinose before induction with 2% galactose for 3 h. Genes negatively regulated (176):
PHO3, AMN1, DTR1, PGI1, SDS24, GPX2, MRPL37, YCL002C, PGK1, ADH7, HO, NRP1, MCD1, TPI1, MTQ2, SWI5, AMD2, YDR249C, IPK1, HXT7, HXT6, HXT3, NKP1, GPI17, THI74,
YHP1, JIP4, PAC11, GMC1, STL1, DSF1, HXT13, SIT1, GTT3, ICL1, DSE1, OXA1, YER158C, HXT10, BLM10, HXK1, RMR1, SCS3, SCW11, MSB2, DPC29, BUD9, PDC6, ASK10, CLB6,
MEP1, YGR122W, TDH3, TOS2, YGR226C, YHB1, ENO1, GND2, RAD2, BCD1, FSH1, MSR1, HXT4, HXT1, SKG6, SPO16, ENO2, FMO1, RRT14, QDR2, RPI1, FMC1, RGI2, BAR1, TIR3,
SQT1, HXT9, INO1, MTC1, MEF2, CYC1, MOG1, YJR098C, BAT2, JEN1, ASH1, NNR2, YKL107W, FBA1, SFT1, PXL1, RNP1, COX17, NFG1, PDC1, MLO50, YLR108C, CCW12, TIS11, SAM1,
HMX1, SPO77, INA1, SST2, PHO84, HUG1, AIM32, AIM34, PLB2, HXT2, HOF1, STO1, MMT1, CLN1, RRP5, FUS2, CUS1, ADH2, FKS3, FET4, PCL1, WSC2, IBD2, ALF1, MFA2,
AAH1, DBP2, NIS1, GCD10, YNL046W, NRM1, RSM19, DSE4, PDR18, HXT17, ENB1, HXT11, WSC3, NDJ1, ADH1, ARG1, YOL014W, CSI2, TOP1, HMS1, SIA1, SPP2, SFG1, YOR338W, AMF1,
YOR387C, SAM3, CLN2, ATG41, USV1, SVS1, PRM4, HHO1, MOT1, OAZ1, ECM23, PDH1, SUT2, CLB2, CDC19, YAR068W, YBL028C, ACH1, HTA2, CHS2, NRG2, AAC3, ARG3, TDH1, IRC8,
YPL276W

Microarray analysis - wt vs TF overexpression (indirect evidence; Chua 2006, PMID 16880382). Condition: Cells grown in selective medium supplemented with 2% raffinose before induction with 2% galactose for 3 h. Genes positively regulated (78):
RTC2, ARA1, PDB1, APE3, SUL1, MRC1, GYP7, TMA17, YDL057W, GPM2, PST2, TGL2, SED1, ECM18, ENT5, GGA1, YER079W, SPI1, CCA1, YPS5, KEX1, LEU1, PRP38, TWF1, BRF1,
BGL2, SBP1, GRE3, YHR112C, ARO9, SSP1, OM45, PRM5, PFK26, PIG2, EPS1, OPI3, IME1, APE1, AAN1, PUT3, RHO4, CCP1, POM33, EMP46, TFS1, TSA1, GLO1, FAR3, YPK2,
ADE17, YKU70, RIM21, NNR1, YNL146W, FPR1, YNL115C, LAT1, NCE103, IDP3, ATG3, RRI2, OPI10, GAS5, DFG16, DCS2, AIM41, RCN2, SCP1, MF(ALPHA)1, PEP4, RNY1, GDE1, UIP3, APN2,
IPP1, ZTA1, SNX4

Microarray analysis - WT vs TF Deletion (indirect evidence; Reimand 2010, PMID 20385592). Strain BY4741; S288C; R1158. Condition: Standard YPD conditions Dataset ewxtracted from The Longhorn Array Database (LAD). Transcription factor gene deletion. Genes negatively regulated (157):
TIM12, UBX7, SPB1, BUD3, HMRA1, YCR097W-A, RPL35A, RPL41A, RPL35B, RPL41B, ATG20, RPP1A, RPL31A, RPS29B, USO1, EMC10, SSS1, PEX5, PHM6, SRB7, LSM6, RRP17, RPS17B, TFB3, MFA1,
RPL27B, RPL37B, YEL010W, MNN1, NOP16, SEC3, SBH2, CAJ1, JHD1, ALD5, RPS26B, YFL065C, STE2, BUD27, LPD1, MIC19, RPL29, RPS26A, AGA2, RPL24A, LEU1, TFG2, VMA7, SPT4, RPS23A,
RPL24B, TFG1, PHO81, TAF1, PXR1, TIM10, RPL27A, RPS27B, CUP1-1, NOP10, LRP1, SPL2, RPL42B, RPC10, BAT1, RRT14, YIL100W, FAF1, BAR1, URM1, DJP1, BUD19, RPA34, ROQ1, RPL43B,
URA1, STE6, EBP2, ELF1, RPS27A, OAC1, CSE4, RPS21A, PRP16, SDO1, SNF7, TRX1, FCF2, BUD28, RPL37A, RSA3, NDL1, RPS30A, GAS2, DIC1, YLR349W, RPS29A, YLR416C, URA4, RPN13,
YLR428C, ATP18, SPC2, IOC4, SDD2, RPL36A, RPS10B, TIF11, KRI1, ATX1, SUI1, RPL42A, YNL150W, PGA2, LSM7, YNL146W, NOP15, YPT53, TOM7, HHF2, NOP8, RIB4, RPL25, MDH2, ZEO1,
HSP10, SFM1, TOM6, BUD21, RPS30B, TOA1, RPB10, YOR225W, ISU2, RPL33B, IRC13, PUS7, TMA16, CDC31, RBL2, RPS10A, FIT3, YAR1, CHP1, APL5, YPL182C, NOP53, YTA6, YPL044C, NOP4,
VTC3, FCY1, LDS1, MIX23, YBL062W, LSM2, HHF1

Microarray analysis - WT vs TF Deletion (indirect evidence; Reimand 2010, PMID 20385592). Strain BY4741; S288C; R1158. Condition: Standard YPD conditions Dataset ewxtracted from The Longhorn Array Database (LAD). Transcription factor gene deletion. Genes positively regulated (287):
TEF2, ADH5, PEX32, GDT1, PGI1, TSC10, SSH1, HMLALPHA1, FUS1, LEU2, ILV6, ADY2, YCR013C, ELO2, MATALPHA1, YCR041W, YIH1, CPR4, SOL2, ABP1, PAU3, ADY3, GGC1, TSC13, NOP1,
SED1, SDH4, DPP1, GIC2, TRR1, SAM2, PCM1, UTR4, URA3, PMI40, YND1, PRO3, CHO1, EDC2, FCY2, GET2, YER152C, OXA1, YFL067W, TUB2, YFL012W, SAD1, YFR006W, YFR018C, CSS2,
DUG1, ADH4, RTG2, HAP2, VRG4, SDT1, YIP4, VPS73, MF(ALPHA)2, YGL072C, YGR025W, CAX4, RME1, PIL1, TPC1, YGR137W, CBF2, CYS4, YIP1, YGR176W, RNR4, TYS1, CRH1, TDH3, SCW4,
BGL2, ZUO1, DFP4, MUP3, ARG4, THR1, VMA16, PUT2, DMA1, EPT1, CHS7, GPI16, ERG9, AIM46, RPN10, IMD2, YHR219W, PAU14, UBP7, RRD1, ATG32, PAN6, AYR1, SIM1, SDP1,
SLM1, CBR1, PKP1, YKE4, YIR016W, LYS1, PAU1, CIS3, RPE1, YJL118W, SAG1, TDH2, YJR020W, TAH11, MIR1, YJR115W, TDA4, STE24, MNS1, BAT2, YJR149W, STE3, YKL177W, TPO5, PIR1,
PIR3, YKL162C-A, AVT3, YKL136W, CWP1, TEF4, UGP1, IXR1, SWD2, PUT3, URB1, LAC1, YKR012C, PRY2, UTH1, NAP1, PTR2, POM33, DPS1, PSR1, ADE16, YLR030W, PAU23, AFB1, YLR041W,
NFG1, ERG3, REX2, ALT1, ICT1, YLR101C, YLR159W, SAM1, EXG1, YLR302C, MET17, MID2, YLR339C, RPP0, ELO3, YLR374C, STP3, SEC61, CSR1, CST9, IMD3, MRPL4, GAB1, ERG13, PGA3,
ATR1, YML090W, TUB1, CMP2, YOX1, OST6, ISF1, ADH3, YMR099C, YMR141C, MRPS8, ALD3, YMR181C, ERG2, GAS3, FMP42, DSK2, YMR304C-A, SCW10, UPA2, ERR3, KRE1, MCK1, TOS6, PRM1,
PDR17, YIF1, NRD1, YNL190W, TDA7, DMA2, YNL115C, YNL092W, NIS1, YNL058C, YNL057W, POR1, MSG5, LAP2, COG6, PUB1, ARC35, YNR042W, MVD1, AGA1, LYS9, PAU6, YOL150C, MDY2, HMI1,
ADH1, DSC2, GAS5, TOS7, TIR4, TIR2, AKR2, RPL3, MSA1, LPX1, MCA1, MCT1, WTM2, WTM1, ENV9, SRL1, YOR248W, YOR292C, MCH5, SLY41, FAA1, FRT1, PYK2, MEK1, RDR1,
PAU21, FUM1, YPL247C, TPK2, POS5, MF(ALPHA)1, SVS1, UME1, SSU1, GPI2, BTS1, HTC1, TIM50, CAM1, YPR012W, YPR015C, KRE6, ERV46, FUN26, SYN8, CYS3, PRM9, YAR068W, YAR075W, ALG3,
HEK2, PET9, RPL4A, TIP1, PRY1, LAS21, TDH1, YBR219C, YGR109W-A, YIL082W-A, LYS21, YIL082W
